Transcription factor: CREBZF (CREB/ATF bZIP transcription factor)
Organism: Homo sapiens
Source: CollecTRI
Content: signed transcription factor to target gene interactions collected from curated and text-mined resources

Activated targets (1):
- NTRK1 (neurotrophic receptor tyrosine kinase 1): ExTRI, GEREDB; PMID 19016376

Repressed targets (2):
- PDK4 (pyruvate dehydrogenase kinase 4): ExTRI, NTNU curated; PMID 19690166
- SREBF1 (sterol regulatory element binding transcription factor 1): ExTRI, NTNU curated; PMID 24265317

Targets with no sign in the literature, counted as activated by default (18):
- CREBZF (CREB/ATF bZIP transcription factor): ExTRI; PMID 17496157, 24265317
- FASN (fatty acid synthase): NTNU curated; PMID 24265317
- HCFC1 (host cell factor C1): ExTRI; PMID 19016376
- GAST (gastrin): ExTRI; PMID 10075714
- INS (insulin): ExTRI; PMID 22387546
- ESRRG (estrogen related receptor gamma): ExTRI; PMID 19690166
- ACACA (acetyl-CoA carboxylase alpha): ExTRI, NTNU curated; PMID 24265317
- PPARGC1B (PPARG coactivator 1 beta): ExTRI; PMID 19690166
- PRKAA1 (protein kinase AMP-activated catalytic subunit alpha 1): ExTRI; PMID 21994947
- STK11 (serine/threonine kinase 11): ExTRI; PMID 21994947
- TSHB (thyroid stimulating hormone subunit beta): ExTRI; PMID 20838640
- AP3B1 (adaptor related protein complex 3 subunit beta 1): ExTRI; PMID 12271125
- BGLAP (bone gamma-carboxyglutamate protein): ExTRI; PMID 24389415
- WT1 (WT1 transcription factor): ExTRI; PMID 17634147
- NR1H3 (nuclear receptor subfamily 1 group H member 3): NTNU curated; PMID 24265317
- SERPINB5 (serpin family B member 5): ExTRI; PMID 17057734
- CD86 (CD86 molecule): ExTRI; PMID 16439455
- FPR2 (formyl peptide receptor 2): ExTRI; PMID 12514243
